Relations between molecules in a Homo sapiens pathway from INOH.
The pairs below are inferred automatically from reactions and complexes. Any citations are for those, not for the pair itself. Where INOH names a whole class, such as kinases, every member is listed, tested or not.

SMURF2 changes the state of ACVR1, ACVR1B, ACVRL1, BMPR1A, BMPR1B [PMID 11163210]; TGFBR1 [PMID 10444327, 11163210, 21947082, 22344298, 23727018].
Found in complexes with one another: ACVR1, SMAD7, SMURF2 [PMID 11057902, 11163210].
Found in complexes with one another: ACVR1B, SMAD7, SMURF2 [PMID 11057902].
Found in complexes with one another: ACVRL1, SMAD7, SMURF2 [PMID 11057902].
Found in complexes with one another: BMPR1A, SMAD7, SMURF2 [PMID 11057902, 11784015].
Found in complexes with one another: BMPR1B, SMAD7, SMURF2 [PMID 11057902, 11784015].
Found in complexes with one another: SMAD7, SMURF2, TGFBR1 [PMID 11057902, 11163210, 11278251].

Genes (8): ACVR1, ACVR1B, ACVRL1, BMPR1A, BMPR1B, SMAD7, SMURF2, TGFBR1

Pathway: TGF beta receptor I degradation signaling ( TGF-beta_super_family_signaling_pathway(canonical) )